Reaction: H2O + GTP + Glutamine + Cobyrinate <-> Phosphate + Glutamate + Cobyrinate a,c-diamide (SABIO-RK)